glucosyl-(heptosyl)3-Kdo2-lipid A-phosphate (cpd26540) in ModelSEED biochemistry

formula C137H241N2O65P3, charge -8, mass 3056.0; SMILES CCCCCCCCCCCCCC(=O)O[C@H](CCCCCCCCCCC)CC(=O)O[C@@H]1[C@@H](NC(=O)C[C@@H](CCCCCCCCCCC)OC(=O)CCCCCCCCCCC)[C@H](OC[C@H]2O[C@H](OP(=O)([O-])[O-])[C@H](NC(=O)C[C@H](O)CCCCCCCCCCC)[C@@H](OC(=O)C[C@H](O)CCCCCCCCCCC)[C@@H]2O)O[C@H](CO[C@]2(C(=O)[O-])C[C@@H](O[C@]3(C(=O)[O-])C[C@@H](O)[C@@H](O)[C@@H]([C@H](O)CO)O3)[C@@H](O[C@H]3O[C@H]([C@@H](O)CO)[C@@H](OP(=O)([O-])[O-])[C@H](O[C@@H]4O[C@H]([C@H](O)CO[C@H]5O[C@H]([C@@H](O)CO)[C@@H](O)[C@H](O)[C@@H]5O)[C@@H](O)[C@H](O[C@H]5O[C@H](CO)[C@@H](O)[C@H](O)[C@H]5O)[C@@H]4O)[C@@H]3O)[C@@H]([C@H](O)CO)O2)[C@H]1OP(=O)([O-])[O-]; InChIKey QHKUHEQURQLSFA-OKLJQYPQSA-F

Synonyms: glucosyl-(heptosyl)3-Kdo2-lipid A-phosphate (E. coli)

MetaCyc CPD0-934

Formed in:
- ADP-L-glycero-D-manno-heptose + glucosyl-(heptosyl)2-Kdo2-lipid A-phosphate <=> ADP + H+ + glucosyl-(heptosyl)3-Kdo2-lipid A-phosphate (rxn26108, EC 2.4.-.-)
- UDP-glucose + (heptosyl)3-Kdo2-lipid A-phosphate (E. coli) <=> UDP + H+ + glucosyl-(heptosyl)3-Kdo2-lipid A-phosphate (rxn60375)
Consumed in:
- ATP + glucosyl-(heptosyl)3-Kdo2-lipid A-phosphate <=> ADP + H+ + glucosyl-(heptosyl)3-Kdo2-lipid A-bisphosphate (rxn26110, EC 2.7.1.-)
- UDPglucuronate + glucosyl-(heptosyl)3-Kdo2-lipid A-phosphate <=> UDP + H+ + glucosyl-(heptosyl)3-glucosyluronate-Kdo2-lipid A-phosphate (rxn42235)